ANKK1 (Homo sapiens): relations recorded in Comparative Toxicogenomics Database

ANKK1 is affected by Arsenic [PMID 24525453]; N-Nitrosopyrrolidine [PMID 32234424]; aflatoxin B1 [PMID 30157460]; benzo[a]pyrene [PMID 27901495]; copper(II) sulfate [PMID 19549813]; paracetamol [PMID 26690555]; silicon dioxide [PMID 23806026]; sodium arsenite [PMID 25879800]; valproic acid [PMID 23527032].